Organism: Acidothermus cellulolyticus (strain ATCC 43068 / DSM 8971 / 11B)

Sub-pathway: riboflavin from 2-hydroxy-3-oxobutyl phosphate and 5-amino-6-(D-ribitylamino)uracil
Step 1 of 2: 6,7-dimethyl-8-ribityllumazine synthase, gene ribH (Acel_1271), UniProt A0LUD3, EC 2.5.1.78
  (2S)-2-hydroxy-3-oxobutyl phosphate + 5-amino-6-(D-ribitylamino)uracil = 6,7-dimethyl-8-(1-D-ribityl)lumazine + phosphate + 2 H2O + H(+) [RHEA:26152]
  Function: Catalyzes the formation of 6,7-dimethyl-8-ribityllumazine by condensation of 5-amino-6-(D-ribitylamino)uracil with 3,4-dihydroxy-2-butanone 4-phosphate. This is the penultimate step in the biosynthesis of riboflavin.
  Evidence for the pathway: by sequence model

Pathway: riboflavin biosynthesis (cofactor biosynthesis) in Acidothermus cellulolyticus (strain ATCC 43068 / DSM 8971 / 11B).
